Tinagl1, tubulointerstitial nephritis antigen-like 1 (Macaca mulatta)

Lipid-related gene in the LIPID MAPS Proteome Database (LMP012839). Gene ID 94174. UniProt Q9EQT5.

Synonyms: Lcn7; gis5;
Alternate names: tubulointerstitial nephritis antigen-like; lipocalin 7; glucocorticoid-inducible protein 5;
Map Location: 5q36
GO function: cysteine-type peptidase activity (IEA); polysaccharide binding (IEA); scavenger receptor activity (IEA)
GO process: immune response (IEA)
GO component: extracellular region (IEA)
Domains: Cysteine peptidase, histidine active site; Peptidase C1A, papain C-terminal; Peptidase_C1A; Somatomedin B domain